N2,6-Disulfo-D-glucosamine (cpd02372) in ModelSEED biochemistry

formula C6H11NO11S2, charge -2, mass 337.0; SMILES O=S(=O)([O-])N[C@H]1C(O)O[C@H](COS(=O)(=O)[O-])[C@@H](O)[C@@H]1O; InChIKey DQTRACMFIGDHSN-IVMDWMLBSA-L

Synonyms: N,6-O-Disulfo-D-glucosamine

KEGG C03789

Formed in:
- H2O + 3-D-Glucuronosyl-N2,6-disulfo-beta-D-glucosamine <=> Glucuronate + N2,6-Disulfo-D-glucosamine (rxn03110, EC 3.2.1.56)
- H2O => Glucuronate + N2,6-Disulfo-D-glucosamine (rxn07063, EC 3.2.1.56)
- H2O + 3-D-Glucuronosyl-N2,6-disulfo-beta-D-glucosamine <=> N2,6-Disulfo-D-glucosamine + beta-D-Glucuronic acid (rxn15475, EC 3.2.1.56)
- H2O + (GlcA)1(GlcN)1(S)2 <=> Glucuronate + N2,6-Disulfo-D-glucosamine (rxn39618)
Consumed in:
- H2O + N2,6-Disulfo-D-glucosamine => Sulfate + H+ + N-Sulfo-D-glucosamine (rxn02301, EC 3.1.6.11)